CMTM8
Organism: Homo sapiens
Identifier: Q8IZV2
Protein name: CKLF-like MARVEL transmembrane domain-containing protein 8

Regulation collected from pathway and interaction resources:
EGFR (Epidermal growth factor receptor) acts on CMTM8 [HPRD, PhosphoPoint, SPIKE; PMID 16263120]

Intercellular roles and location: ecm, intracellular, ligand, transmembrane